Compound: Oxychlordane
KEGG compound C18146

## Properties
Formula: C10H4Cl8O
Exact mass: 419.777
Mol weight: 423.7622

## Classification
Endocrine disrupting compounds > Pesticides and herbicides > Organochlorine pesticides

## Cross-references
CAS: 27304-13-8
PubChem: 96024363
ChEBI: 81541
NIKKAJI: J239.137F
